Text mining of the figure suggests these Homo sapiens genes: MAPK1, MAPK3, MAPK11, MAPK12, MAPK13, MAPK14, MAPK8, MAPK9, MAPK10, BRAF, NRAS, MAP2K7, MAP2K1, MAP2K2, EPHB2, MTG1, ARHGEF2, SLC2A4RG

Caption: How target therapy works: (a) MAPK pathway normal signaling: The BRAF and MEK pathways initiate signaling through the extracellular RTK domain. RAS family members are activated through an RTK ligand domain, and the activation of RAS proteins binds BRAF isoforms, leading to the activation of BRAF, followed by MEK, and the final step of phosphorylation of ERK. The net effect leads to increased cell survival and decreased apoptosis. (b) BRAF or N-RAS mutant pathway: In the presence of an activating BRAFV600E mutation, BRAF no longer requires dimerization with RAS, and therefore remains constitutively active, similar to NRAS mutations, keeping this pathway constitutively activated and leading to enhanced tumor cell proliferation with apoptosis abrogation. (c) Inhibition of the BRAF or N-RAS mutant pathway: The targeted therapy inhibits mutant BRAF or MEK, thereby stopping the downstream activation of the MAPK pathway, decreasing cellular proliferation, and inducing apoptosis. (d) N-RAS: The N-RAS mutation turns the protein that is constantly activated (GTP bound) and irresponsive to the GTP exchange factor. Abbreviations: ERK, extracellular signal-regulated kinase; MAPK, mitogen-activated protein kinase; BRAF, rapidly accelerated fibrosarcoma B type; RAS, rat sarcoma virus; and RTK, receptor tyrosine kinases
Paper: A Review of Advanced Cutaneous Melanoma Therapies and Their Mechanisms, from Immunotherapies to Lysine Histone Methyl Transferase Inhibitors. Renato Santos de Oliveira Filho, et al. Cancers (Basel). 2023 Dec;15(24). PMC10741407, F2
Pathway figure: How target therapy works: (a) MAPK pathway normal signaling: The BRAF and MEK pathways initiate signaling through the extracellular RTK domain
